5,6-dihydroxyindole-2-carboxylic acid oxidase (gene TYRP1, UniProt P17643, HMDBP02139, locus 9p23); also called Catalase B, DHICA oxidase, Glycoprotein 75, Melanoma antigen gp75, TRP, TRP-1, TRP1, Tyrosinase-related protein 1

Organism: Homo sapiens
EC: 1.14.18.-
Location: Melanosome membrane; Single-pass type I membrane protein (Probable)
General function: Involved in copper ion binding
Specific function: Oxidation of 5,6-dihydroxyindole-2-carboxylic acid (DHICA) into indole-5,6-quinone-2-carboxylic acid. May regulate or influence the type of melanin synthesized
Domains: Tyrosinase (PF00264)

Pathways
Degradation of Superoxides (SMP00468)

Associated metabolites
5,6-Dihydroxyindole-2-carboxylic acid; Melanin; Copper

Gene Ontology
Component: vesicle membrane; cytoplasmic vesicle membrane; melanosome membrane; cell part; membrane; organelle membrane
Function: oxidoreductase activity; copper ion binding; monooxygenase activity; oxidoreductase activity, acting on paired donors, with incorporation or reduction of molecular oxygen, another compound as one donor, and incorporation of one atom of oxygen; transition metal ion binding; ion binding; catalytic activity; binding; metal ion binding; cation binding
Process: melanin biosynthetic process; metabolic process; oxidation reduction; melanin metabolic process; secondary metabolic process

References
PMID 15489334, PMID 17081065, PMID 12643545, PMID 8530077, PMID 2111010, PMID 1906272, PMID 9434945, PMID 1575733, PMID 2324688, PMID 1945866, PMID 1693779, PMID 16704458